Reaction: FADH2 (MNXM1105762) + (E)-caffeoyl-CoA (MNXM1369521) = FAD (MNXM1364149) + 3,4-dihydroxyphenylpropionyl-coa (MNXM9957)
Not balanced or not checked.
Compounds:
- FADH2 (MNXM1105762; chebi:58307), C27H33N9O15P2, charge -2, SMILES CC1=CC2=C(C=C1C)N(C[C@H](O)[C@H](O)[C@H](O)COP(=O)([O-])OP(=O)([O-])OC[C@H]1O[C@@H](N3C=NC4=C3N=CN=C4N)[C@H](O)[C@@H]1O)C1=C(N2)C(=O)NC(=O)N1
- (E)-caffeoyl-CoA (MNXM1369521; chebi:87136), C30H38N7O19P3S, charge -4, SMILES CC(C)(COP(=O)([O-])OP(=O)([O-])OC[C@H]1O[C@@H](N2C=NC3=C2N=CN=C3N)[C@H](O)[C@@H]1OP(=O)([O-])[O-])[C@@H](O)C(=O)NCCC(=O)NCCSC(=O)/C=C/C1=CC=C(O)C(O)=C1
- FAD (MNXM1364149; chebi:57692), C27H33N9O15P2, charge 0, SMILES CC1=CC2=C(C=C1C)N(C[C@H](O)[C@H](O)[C@H](O)COP(=O)(O)OP(=O)(O)OC[C@H]1O[C@@H](N3C=NC4=C3N=CN=C4N)[C@H](O)[C@@H]1O)C1=NC(=O)NC(=O)C1=N2
- 3,4-dihydroxyphenylpropionyl-coa (MNXM9957; seedM:cpd16659)

The same reaction in each source database:
- ModelSEED: FAD + 3,4-dihydroxyphenylpropionyl-coa = H+ + Caffeoyl-CoA + FADH2

Names: 3,4-dihydroxyphenylpropionyl-coa dehydrogenase; RXNIM-6211

Source identifiers: ModelSEED rxn12228
MetaNetX MNXR136823
